Category: Transitional epithelium of the urinary bladder
Organism: Homo sapiens
Source: UniProt tissue, tissue

Members (2):
- CHRDL2, RNASE4